Type: protein
Organism: Homo sapiens

Curated causal relations that act on it:
- MAPK14 (Mitogen-activated protein kinase 14) up-regulates the activity of [this protein] by phosphorylation at Ser538 (VYNDSRVsPVSENQV).
  Evidence (PMID 28254948; Homo sapiens, HeLa cell; done): In this study, we found that [this protein] is an important deubiquitinating enzyme for STING and that it negatively regulates the DNA virus-induced production of type I interferons by hydrolyzing K27/63-linked polyubiquitin chain on STING. HSV-1 infection recruited [this protein] to STING at late stage by p38-mediated phosphorylation of [this protein] at Ser538. I

Regulated entity: USP21
Identifier: Q9UK80
Protein name: Ubiquitin carboxyl-terminal hydrolase 21